Nephronophthisis: Disease Mechanisms of a Ciliopathy
Nephronophthisis: Disease Mechanisms of a Ciliopathy. Friedhelm Hildebrandt, et al. J Am Soc Nephrol. ;20(1):23-35. PMC2807379, F4

"Cystoproteins” are proteins of genes mutated in cystic kidney diseases of humans, mice, or zebrafish. Depending on cell cycle stage, cystoproteins are localized at different subcellular organelles (shown in grey), including primary cilia, basal bodies, endoplasmic reticulum, the mitotic spindle, centrosomes, adherens junctions or focal adhesions. Arrows in the primary cilium indicate the direction of anterograde transport along the microtubule system mediated by kinesin-2 and retrograde transport by cytoplasmic dynein 1b. A) Most nephrocystins (blue) are located at cilia, the basal body, and centrosome in a cell cycle dependent manner. NPHP1 is also at the transition zone, focal adhesions and adherens junctions. B) Sensory cilia perceive and process cell external signals, and “cystoproteins” are involved in signaling mechanisms downstream of cilial signal recognition. Downstream of cilia (pink), Wnt signaling () and hedgehog signaling () play a role in planar cell polarity, which is mediated (C) partially through orientation of centrosomes and the mitotic spindle poles (). D) Cilia-dependent mechanisms of planar cell polarity seem to be the central to the pathogenesis of the ciliopathies, the most prominent of which are listed on the right. Wht, the Wnti signaling pathway; Shh, the sonic hedgehog signaling pathway.

Possible Homo sapiens genes, matched automatically to the figure's text: NPHP1, NPHP3, NPHP4, SHH, PACS1, IFT80
